Pathway figure: Metabolic Alterations in Sepsis
Paper: Metabolic Alterations in Sepsis. Weronika Wasyluk, et al. J Clin Med. 2021 Jun;10(11):2412. PMC8197843, F4

Caption: Lipid metabolism. (A) Physiological conditions. Triglycerides (TG) stored in adipocytes must undergo a three-step process by which other tissues can access their stored energy reserves. The first step, lipid mobilization, involves lipolysis of TG to fatty acids (FA) and glycerol, which diffuse into the plasma and are transported to the target tissues. TG is lipolyzed by the enzyme hormone-sensitive lipase (HSL). This process is influenced by many hormones. Insulin inhibits the action of HSL. Lipolysis-promoting hormones include catecholamines, glucagon, adrenocorticotropic hormone (ACTH), thyroid-stimulating hormone (TSH), growth hormone (GH) and vasopressin. Moreover, most lipolytic processes require the presence of thyroid hormones and glucocorticosteroids for optimal effect []. The second step is to activate FA and transport them to the mitochondria. The enzyme acyl-CoA synthase catalyzes the conversion of FA to active fatty acid (acyl-CoA). Then, long-chain acyl-CoA molecules penetrate the inner mitochondrial membrane as carnitine derivatives (acylcarnitine). The third step is β-oxidation—acyl-CoA molecules are broken down into acetyl-CoA, which can be oxidized in the tricarboxylic acid (TCA) cycle []. (B) Sepsis. In the initial stage of sepsis, lipolysis in adipose tissue is upregulated. The role of hormone-sensitive lipase (HSL) activation under the influence of LPS and prolipolytic hormones is suggested. Insulin resistance also contributes to the activation of lipolysis. Patients with sepsis have increased levels of fatty acids (FA) and triglycerides (TG) in the blood. This may be due to insulin resistance in the liver and adipose tissue. In the course of sepsis, the β-oxidation process is disturbed, which may be associated with a decrease in the expression of genes belonging to the PPAR-α signaling pathway. Additionally, the transport of long-chain FA to the mitochondria may be impaired due to possible accumulation of malonyl-CoA generated from glucose in hepatocytes. The lower efficiency of β-oxidation can cause energy deficiency, lipotoxicity and mitochondrial dysfunction, leading to organ damage. Lipotoxicity is a pathological metabolic phenomenon resulting from the accumulation of lipid intermediates in tissue other than adipose tissue. Lipid accumulation may lead to some of their metabolites (e.g., diacylglycerol (DAG), ceramide) reaching levels potentially harmful to cells. It is believed that excess lipids can be diverted to non-oxidative pathways and be transformed into toxic lipid species (TLS), which can damage mitochondria, modify cell signaling and increase apoptosis (lipoapoptosis). Legend: gray color—inefficient cellular processes; green color—increasing the activity of the process or enzyme; red color—lowering the activity of the process or enzyme.
